C4B
Organism: Homo sapiens
Protein name: Complement C4-B

Receptors in cell-cell communication lists:
- CD46 (Membrane cofactor protein): listed by CellTalkDB, ConnectomeDB2025, LIANA consensus, LRdb, OmniPath ligrecextra, Ramilowski 2015, connectomeDB2020, iTALK; secreted ligand; literature supported; PMID 1717583, 8666815
- CR1 (Complement receptor type 1): listed by CellTalkDB, ConnectomeDB2025, LIANA consensus, LRdb, OmniPath ligrecextra, Ramilowski 2015, connectomeDB2020, iTALK; secreted ligand; literature supported; PMID 10528211